Negative regulation of cytokine production involved in inflammatory response via calcium influx by CHRNA7 homopentameric and PKC signaling in macrophages (Human).
Organism: Homo sapiens
Type: Gene Ontology causal activity model
Gene products: CHRNA7, HMOX1, PRKCA, TLR4

Activities:
1. acetylcholine-gated monoatomic cation-selective channel activity, enabled by CHRNA7 [sequence similarity: GO_REF:0000024]
   calcium(2+) => calcium(2+) (located in cytosol) [GO_REF:0000024]
   occurs in: plasma membrane (part of macrophage) [GO_REF:0000024]
   small-molecule activator (+): nicotine
2. calcium,diacylglycerol-dependent serine/threonine kinase activity, enabled by PRKCA [sequence similarity: GO_REF:0000024]
   occurs in: cytosol (part of macrophage) [GO_REF:0000024]
   part of: positive regulation of phosphatidylinositol 3-kinase/protein kinase B signal transduction (part of negative regulation of cytokine production involved in inflammatory response) [GO_REF:0000024]
   small-molecule activator (+): calcium(2+) (located in cytosol)
   indirectly positively regulates (+) step 3 (phosphatidylinositol 3-kinase complex 1-phosphatidylinositol-3-kinase activity) [sequence similarity: GO_REF:0000024]
3. 1-phosphatidylinositol-3-kinase activity, enabled by phosphatidylinositol 3-kinase complex [direct assay: PMID 24298024]
   occurs in: cytosol (part of macrophage) [PMID 24298024]
   part of: phosphatidylinositol 3-kinase/protein kinase B signal transduction (part of negative regulation of cytokine production involved in inflammatory response) [PMID 24298024]
   indirectly negatively regulates (-) step 4 (TLR4 lipopolysaccharide immune receptor activity) [direct assay: PMID 24298024]
   indirectly positively regulates (+) step 5 (HMOX1 heme oxygenase (decyclizing) activity) [direct assay: PMID 24298024]
4. lipopolysaccharide immune receptor activity, enabled by TLR4 [direct assay: PMID 19252480]
   occurs in: plasma membrane [PMID 12055629]
   part of: positive regulation of cytokine production involved in inflammatory response [GO_REF:0000024]
5. heme oxygenase (decyclizing) activity, enabled by HMOX1 [sequence similarity: GO_REF:0000024]
   part of: negative regulation of cytokine production involved in inflammatory response [GO_REF:0000024]